A KEGG ortholog group

Reactions catalysed:
  L-Proline + Peptidyl-carrier protein + ATP <=> L-Prolyl-[pcp] + AMP + Diphosphate (R06746)
  ATP + L-Proline <=> Diphosphate + (L-Prolyl)adenylate (R12056)
  (L-Prolyl)adenylate + Peptidyl-carrier protein <=> AMP + L-Prolyl-[pcp] (R12057)

Pathways:
  Prodigiosin biosynthesis (map00333)
  Metabolic pathways (map01100)
  Biosynthesis of secondary metabolites (map01110)

Modules:
  Prodigiosin biosynthesis, L-proline => prodigiosin (M00837)
  Undecylprodigiosin biosynthesis, L-proline => undecylprodigiosin (M00838)

Functional classification:
  Enzymes > 6. Ligases > 6.2  Forming carbon-sulfur bonds > 6.2.1  Acid-thiol ligases > 6.2.1.53  this ortholog

The ortholog described above: L-proline---[L-prolyl-carrier protein] ligase
KEGG ortholog K21780
Symbol: pigI, redM, pltF
EC: 6.2.1.53

Cross-references:
  COG: COG0318 COG1020

References:
  Williamson NR et al. Biosynthesis of the red antibiotic, prodigiosin, in Serratia: identification of a novel 2-methyl-3-n-amyl-pyrrole (MAP) assembly pathway, definition of the terminal condensing enzyme, and implications for undecylprodigiosin biosynthesis in Streptomyces. Mol Microbiol 56:971-89 (2005) doi:10.1111/j.1365-2958.2005.04602.x
  Harris AK et al. The Serratia gene cluster encoding biosynthesis of the red antibiotic, prodigiosin, shows species- and strain-dependent genome context variation. Microbiology 150:3547-60 (2004) doi:10.1099/mic.0.27222-0
